Curated chemical-gene interactions, Comparative Toxicogenomics Database
Organism: organism not stated

Effects on cell and tissue processes:
- the compound results in increased cell death (PMID 26599974)

Compound: hexabrominated diphenyl ether 153 (MeSH C517828)
